Hr39 (Hormone receptor-like in 39)
Drosophila melanogaster, DroID transcription factor to gene interactions

Targets from REDfly-18-JAN-11 (1):
ftz
